MNXR135783: enoyl-[acyl-carrier-protein] reductase (NADH) (n-C16:1)

Reaction: NADH + Trans-3-cis-9-palmitoleoyl-[acyl-carrier protein] = Hexadecenoyl-ACP + NAD(+)
Not balanced or not checked.
Compounds:
- NADH (MNXM10; chebi:57945), C21H27N7O14P2, charge -2, SMILES NC(=O)C1=CN([C@@H]2O[C@H](COP(=O)([O-])OP(=O)([O-])OC[C@H]3O[C@@H](N4C=NC5=C4N=CN=C5N)[C@H](O)[C@@H]3O)[C@@H](O)[C@H]2O)C=CC1
- Trans-3-cis-9-palmitoleoyl-[acyl-carrier protein] (MNXM5961; biggM:t3c9palmeACP)
- Hexadecenoyl-ACP (MNXM162372; seedM:cpd15239)
- NAD(+) (MNXM8; chebi:57540), C21H26N7O14P2, charge -1, SMILES NC(=O)C1=CC=C[N+]([C@@H]2O[C@H](COP(=O)([O-])OP(=O)([O-])OC[C@H]3O[C@@H](N4C=NC5=C4N=CN=C5N)[C@H](O)[C@@H]3O)[C@@H](O)[C@H]2O)=C1
EC numbers: 1.3.1.9 (enoyl-[acyl-carrier-protein] reductase (NADH))

The same reaction in each source database:
- ModelSEED rxn08394 (enoyl-[acyl-carrier-protein] reductase (NADH) (n-C16:1); EAR161x): NADH + H+ + trans-3-cis-9-palmitoleoyl-[acyl-carrier protein] = NAD + Hexadecenoyl-ACP
